Pathway figure: Classical Angiogenic Signaling Pathways and Novel Anti-Angiogenic Strategies for Colorectal Cancer
Paper: Classical Angiogenic Signaling Pathways and Novel Anti-Angiogenic Strategies for Colorectal Cancer. Mengyuan Cao, et al. Curr Issues Mol Biol. 2022 Oct;44(10):4447-4471. PMC9601273, F4
Automatic matches of the figure's words to Homo sapiens gene names (unchecked): VDR, LRP6, LRP5, GSK3B, CTNNB1, CCND1, TGM2, CXCR4

Caption: Regulation of angiogenesis via the Wnt/β-catenin signaling pathway in CRC. DKK1 acts on LRP5/6. LRP5/6 causes the degradation of β-catenin. SFRPs combine with Wnt3a to inhibit the expression of β-catenin. LncRNA GAS5 reduces the expression of β-catenin, c-Myc, and cyclin D1. MiR-29b downregulates the expression of β-catenin. Vitamin D can activate VDR, and the activated VDR inhibits the expression of c-Myc. SAH-BCL9 dissociates native β-catenin/BCL9 complex and then suppresses Wnt transcription selectively. IL-8 acts on AKT/GSK3β/β-catenin, which promotes the Wnt/β-catenin pathway. TGM2 upregulates the expression of Wnt3a, β-catenin, and cyclin D1. TAMs release IL-1β, which acts on NF-κB/AKT/GSK3β and promotes Wnt signaling. SDF-1 activates CXCR4, which causes the expression of miR-125b and activates the Wnt/β-catenin signaling pathway.
